PACSIN2 (Homo sapiens): relations recorded in Comparative Toxicogenomics Database
Pathway Commons computed the links between genes from records about chemicals. Many just mean that two genes share a chemical or a treatment in the cited papers.

PACSIN2 has its expression controlled by INS [PMID 28628672]; PPARA [PMID 19710929].
PACSIN2 has its state changed by ABCC1 [PMID 12018890, 23052202, 26598702]; AQP9 [PMID 15336539, 16968895, 19100828, 23563754, 25953102, 26598702]; CSF3 [PMID 22940758, 26598702]; SLC2A1 [PMID 17064664, 26598702].
PACSIN2 is affected by 17beta-hydroxy-5alpha-androstan-3-one [PMID 29581250]; 2,2',4,4'-Tetrabromodiphenyl ether [PMID 31675489]; 2,4,6-tribromophenol [PMID 31675489]; 3-isobutyl-1-methyl-7H-xanthine [PMID 28628672]; 4,4'-sulfonyldiphenol [PMID 34186270]; 5-aza-2'-deoxycytidine [PMID 23300844]; Arsenic Trioxide [PMID 26598702]; S-(1,2-dichlorovinyl)-L-cysteine [PMID 35811015]; acrolein [PMID 32699268]; alpha-pinene [PMID 32699268]; benzo[a]pyrene [PMID 20064835, 27901495]; benzo[a]pyrene diol epoxide I [PMID 19150397]; bisphenol A [PMID 31675489, 34186270, 37567409]; bisphenol F [PMID 28628672]; cadmium dichloride [PMID 24527689]; caffeine [PMID 35688186]; cisplatin [PMID 23300844, 27392435]; dexamethasone [PMID 28628672]; diazinon [PMID 22964155]; ethyl methanesulfonate [PMID 23649840]; formaldehyde [PMID 23649840]; hydroquinone O-beta-D-glucopyranoside [PMID 17103032]; indometacin [PMID 28628672]; ivermectin [PMID 32959892]; lipopolysaccharide [PMID 35811015].
PACSIN2 is affected by methyl methanesulfonate [PMID 23649840]; ozone [PMID 32699268, 35430440]; paracetamol [PMID 22230336]; pirinixic acid [PMID 19710929]; piroxicam [PMID 21858171]; sodium arsenite [PMID 17879257, 30528433, 37682722]; sunitinib [PMID 31533062]; tunicamycin [PMID 22378314]; urethane [PMID 28818685]; volatile organic compound [PMID 32699268].